deoxynivalenol-3-glucuronide
Homo sapiens, Comparative Toxicogenomics Database, MeSH C573134

Interactions in context:
- UGT2B7 protein results in increased chemical synthesis of deoxynivalenol-3-glucuronide (PMID 24927789)
